Pathway figure: An illustration of the involvement of FKBPs in complex disorders
Paper: The Role of FKBPs in Complex Disorders: Neuropsychiatric Diseases, Cancer, and Type 2 Diabetes Mellitus. Galila Agam, et al. Cells. 2024 May;13(10). PMC11119362, F2
Automatic matches of the figure's words to Homo sapiens gene names (unchecked): FKBP4, FKBP5, MAPT, PHLPP1, PHLPP2, HSP90AA1, HSP90B1, TRAP1, HSP90AB1, AKT1, AKT2, AKT3, NFKB1, RELA, RELB, REL, NFKB2, TPT1, CDK5R1, PTGES3, TMED10, TMED10P1, H3P17, FKBP1A, FKBP1AP1, FKBP1AP2, FKBP1AP3, FKBP1AP4, FBN1

Caption: An illustration of the involvement of FKBPs in complex disorders. Generally, increased FKBP51 enzymatic activity/protein levels and/or FKBP5 mRNA levels are related to negative effects, namely, increased disease severity (and vice versa). Positive effects: (A) Neuropsychiatric diseases—in HD, when FKBP51 protein levels or activity were decreased using genetic or pharmacological approaches, reduced mHTT levels were observed in the isogenic human HD stem cell model [24]. In AD, downregulation of FKBP51 activity (using siRNA) profoundly decreases Tau expression [49]. (B) Cancer—FKBP51 may function as a tumor suppressor in the AKt signaling pathway, through a scaffolding protein that enhances the PH domain and leucine-rich repeat protein phosphatase (PHLPP)–AKt interaction [76,78]. (C) TD2M—compounds that bind/inhibit FKBP51, such as FK506 and the specific inhibitor SAFit, may directly diminish adipogenesis and lipid storage, increase insulin sensitivity, and reduce body mass [80,85]. Negative effects: (D) Neuropsychiatric diseases—in relation to AD, over-expression of the chaperone complex consisting of FKBP51 and HSP90 in mice inhibited proteasomal degradation of Tau and led to Tau accumulation [50]. FKBP52 interacts with Tau through a specific proline-rich region. FKBP52 inhibited microtubule growth and led to oligomerization and aggregation of Tau [52]. In relation to PD, enzymatic activity of FKBP12 increases the formation of α-SYN fibrils at sub-nanomolar concentrations [59]. In relation to psychiatric disorders, low DNA methylation levels were reported in FKBP5’s intron 7 in patients with psychiatric disorders [61] and common allelic variants in this gene were reported to be associated with increased risk of developing affective disorders (anxiety, depression, and PTSD) [18]. (E) Cancer—FKBP5 functions as an oncogene or a tumor suppressor depending on the tissue type and the pathways expressed in those tumors. For example, activation of FKBP5 transcription via the androgen receptor was reported in prostate cancer [67,68]; an FKBP51–Hsp90–p23 super-chaperone complex stimulates androgen-dependent transcription activation and cell growth [70]; FKBP51 is essential for drug-induced NF-κB activation in human leukemia [73]; and FKBP51 was identified as a negative regulator of Akt [75,76]. (F) TD2M—FKBP5 DNA methylation correlated with adiposity, insulin resistance, and systemic inflammation; it also inversely correlated with FKBP5 mRNA levels, which were positively associated with adiposity, metabolic, and inflammatory parameters [82]; increased FKBP5 DNA methylation correlated with higher HbA1c levels [83]. Abbreviations: AD—Alzheimer’s disease; AKt/PKB—RAC-alpha serine/threonine-protein kinase/protein kinase B; HD—Huntington’s disease; HSP90—heat-shock protein 90; IκB—inhibitor of κB; mHTT—mutant huntingtin; NF-κB—nuclear factor kappa-light-chain-enhancer of activated B cells; PD—Parkinson’s disease; PHLPP—Pleckstrin homology (PH) domain leucine-rich repeat protein phosphatase; α-SYN—alpha-synuclein; T2DM—Type 2 diabetes mellitus. A mouse model of PD. mRNA. DNA. Fast proliferating cells (cancer). Over-expression of the chaperone complex consisting of FKBP51 and HSP90. Inhibition. Aggregation of mutant Tau
